Facial cartilage structures are reduced in size and morphologically distorted
Key event 1559, AOP-Wiki

Level of organisation: Tissue
Upstream events: Collagen production, reduced; Decrease, sox9 expression; Increase, slincR expression; Activation, AhR
Downstream events: Increase, Early Life Stage Mortality

Part of:
- Histone deacetylase inhibition leads to impeded craniofacial development (AOP 274, as adverse outcome)
- Aryl hydrocarbon receptor activation leading to early life stage mortality via sox9 repression induced impeded craniofacial development (AOP 455, as adverse outcome)

How it works:
In order for cartilage structures to form, chondrocytes need to secrete large amounts of collagen. One outcome of the disturbances of NCC migration and differentiation is the distortion and reduced size of facial cartilage structures.

How it is measured or detected:
The appearance of facial cartilage structures is readily visible in ventral views of zebrafish embryos at 5 days post fertilization. Such structures as the ceratohyal, Meckel’s cartilage, and the palatoquadrate are visible using fluorescent collagen reporter lines. Measurements of the angle formed by the ceratohyal provide a quantitative readout.